The Large Uncharacterized Protein (LUP9) Family (TC 9.B.359)

Transporter Classification Database family. Class 9: Incompletely Characterized Transport Systems; subclass 9.B: Putative transport proteins. 12 transport systems.

9.B.359.1.1  Uncharacterized protein of 727 aas and 7 N-terminal TMSs in a 2 + 3 + 2 TMS arrangement.
Example: UP of Paenibacillus lactis
Protein: WP_007131716.1 - hypothetical protein - Paenibacillus lactis - 7 TMS

9.B.359.1.2  Uncharacterized protein of 739 aas and 5 TMSs in a 3 + 2 TMS arrangement.
Example: UP of an unclassified Sporomusaceae
Protein: WP_127038916.1 - MULTISPECIES: hypothetical protein - unclassified Sporomusaceae - 5 TMS

9.B.359.2.1  Uncharacterized protein of 645 aas with 7 N-terminal TMSs in a 2 + 3 + 2 TMS arrangement.
Example: UP of Kandleria vitulina
Protein: SEJ34406.1 - hypothetical protein SAMN05216514_1277 - Kandleria vitulina - 7 TMS

9.B.359.2.2  Uncharacterized protein of 685 aas and 7 N-terminal TMSs in a 2 + 3 + 2 TMS arrangement.
Example: UP of Neobitarella massiliensis
Protein: WP_105205467.1 - hypothetical protein - Neobitarella massiliensis - 7 TMS

9.B.359.2.3  Uncharacterized protein of 316 aas and 7 TMSs in a 2 + 3 + 2 TMS arrangement.
Example: UP of Paludifilum halophilum
Protein: WP_094263337.1 - hypothetical protein - Paludifilum halophilum - 7 TMS

9.B.359.2.4  Uncharacterized protein of 693 aas and 7 N-terminal TMSs in a 2 + 3 + 2 TMS arrangement.
Example: UP of Anoxybacillus flavithermus
Protein: WP_064220474.1 - hypothetical protein - Anoxybacillus flavithermus - 7 TMS

9.B.359.2.5  M1 family metallopeptidase of 630 aas and 5 TMSs in a 3 + 2 TMS arrangement and a long M1 family hydrophilic extension. It could be N-terminally truncated, removing the first N-terminally 2 TMSs characteristic of this family.
Example: M1 protease of Exiguobacterium indicum
Protein: WP_143404490 - WP_143404490.1 M1 family metallopeptidase - Exiguobacterium indicum - 5 TMS

9.B.359.3.1  Uncharacterized protein of 1118 aas and 7 N-terminal TMSs in a 2 + 3 + 2 TMS arrangement. It contains a carbohydrate binding module 6 (CBM6) at its N-terminus.
Example: UP of Butyricimonas virosa
Protein: WP_118450850.1 - hypothetical protein - Butyricimonas virosa - 7 TMS

9.B.359.3.3  Uncharacterized protein of 1111 aas and 7 N-termial TMSs in a 2 + 3 + 3 TMS arrangement. This protein shows weak similarity (e-5; 30 % identity) with 3.A.1.145 of the ABC superfamily. This protein is homologous to a protein with acc # HCE56652.1 which also shows significant sequence similarity with TC# 3.A.1.145 family members.
Example: UP of Culturomica massiliensis
Protein: WP_068691471.1 - hypothetical protein - Culturomica massiliensis - 7 TMS

9.B.359.3.4  Uncharacterized protein of 1106 aas and 7 TMSs in a 2 + 3 + 2 TMS arrangement. This protein is homologous to members of subfamilies 9.B.359.3 and 1.
Example: UP of Calditrichaeota bacterium
Protein: KAA3612492.1 - hypothetical protein DWQ03_14200 - Calditrichaeota bacterium - 7 TMS

9.B.359.4.1  Uncharacterized protein of 657 aas and 7 N-terminal TMSs in a 2 + 3 + 2 TMS arrangement
Example: UP of Sulfobacillus sp. hq2
Protein: WP_146038958.1 - hypothetical protein - Sulfobacillus sp. hq2 - 7 TMS

9.B.359.4.2  Uncharacterized protein of 747 aas and 7 TMSs in a 2 + 3 + 2 TMS arrangement.
Example: UP of Thermosporothrix hazakensis
Protein: WP_111326133.1 - hypothetical protein - Thermosporothrix hazakensis - 7 TMS